Enzyme: pknL
Species: Mycobacterium tuberculosis
Database: iPTMnet
Note: the organism is that of the substrates

Substrates (phosphorylation sites) (1):
- pknL (serine/threonine-protein kinase PknL): T173 (UniProt); T175 (UniProt); T323 (UniProt); T32 (UniProt); T62 (UniProt); PMID 18175374
